(8R,9R)-dihydroxy-(5Z,11Z,14Z)-eicosatrienoate (cpd37781) in ModelSEED biochemistry

formula C20H33O4, charge -1; SMILES CCCCC/C=C\C/C=C\C[C@@H](O)[C@H](O)C/C=C\CCCC(=O)[O-]; InChIKey DCJBINATHQHPKO-CALMLMJYSA-M

Synonyms: (5Z,8R,9R,11Z,14Z)-8,9-dihydroxyeicosatrienoate; (5Z,8R,9R,11Z,14Z)-8,9-dihydroxyicosa-5,11,14-trienoate; (8R,9R)-DHET(1-); (8R,9R)-dihydroxy-(5Z,11Z,14Z)-icosatrienoate

ChEBI 138008

Formed in:
- H2O + (8R,9S)-epoxy-(5Z,11Z,14Z)-eicosatrienoate <=> (8R,9R)-dihydroxy-(5Z,11Z,14Z)-eicosatrienoate (rxn53619)
- H2O + (8S,9R)-epoxy-(5Z,11Z,14Z)-eicosatrienoate <=> (8R,9R)-dihydroxy-(5Z,11Z,14Z)-eicosatrienoate (rxn53620)